Candidate Homo sapiens genes, from OCR of the figure and alias matching: ME1, GOT1, CIT, GOT2, GLUD1, MAL

Caption: Figure 1. Gln metabolism is rewired in pancreatic cancer to facilitate NADPH production. (A) Canonical anabolic Gln metabolism. Gln-derived Glu is processed into αKG through mitochondrial GLUD1, which is used for anaplerotic filling of the TCA cycle (green circle). The TCA cycle is coupled to the malate-aspartate shuttle (blue circle), which is used to bring reducing equivalents derived from glycolysis into the mitochondria for oxidative phosphorylation. (B) In pancreatic cancer, Gln metabolism is reprogrammed through the mutant Kras-mediated activation of GOT1 expression and repression of GLUD1. Repression of GLUD1 promotes the mitochondrial aspartate aminotransferase (GOT2)-mediated generation of Asp in the mitochondria. This Asp is released into the cytosol and converted through a series of reactions into pyruvate and reducing potential in the form of NADPH. This series of reactions decouples TCA cycle activity from the malate-aspartate shuttle. Enzymes that facilitate this pathway are presented in upper-case letters. Metabolites are presented in lower-case letters. Cit, citrate; Fum, fumarate; Pyr, pyruvate; Iso, isocitrate; Suc, succinate.
Paper: Pancreatic cancers rely on a novel glutamine metabolism pathway to maintain redox balance. Costas A. Lyssiotis, et al. Cell Cycle. 2013 Jul 1;12(13):1987-1988. PMC3737294, F1
Pathway figure: Pancreatic cancers rely on a novel glutamine metabolism pathway to maintain redox balance
